medial-golgi
Organism: Homo sapiens
Source: LOCATE, location

Members (6):
- B3GALT6, FKTN, GLG1, MGAT1, RAB33B, ST3GAL5